# C1x-C2x:*-*:C1z+C5x-C2y+C5x; C1z-C2y:O2x-*:C1a+C1x+C1z-C1a+C2x+C1z; O2x-O1a:C1z-*:C1x-C1b
KEGG reaction class RC02032 (atom-type changes at the reaction centre, the different atoms and the matched atoms)

Substrate-product pairs
* Phaseic acid / 8'-Hydroxyabscisate

Reactions
* 8'-Hydroxyabscisate <=> Phaseic acid (R07576)

Pathways
* Carotenoid biosynthesis (rn00906)
